# sulfite:ferricytochrome-c oxidoreductase
KEGG reaction R00528

## Equation
Sulfite + H2O + 2 Ferricytochrome c <=> Sulfate + 2 Ferrocytochrome c + 2 H+

## Compounds
H2O (C00001, H2O)
Sulfate (C00059, H2SO4)
H+ (C00080, H)
Sulfite (C00094, H2SO3)
Ferricytochrome c (C00125, C42H44FeN8O8S2R4)
Ferrocytochrome c (C00126, C42H44FeN8O8S2R4)

## Substrate-product pairs
Ferricytochrome c / Ferrocytochrome c (RC00016)
Sulfate / Sulfite (RC00168)

## Pathways
Sulfur metabolism (map00920)
Metabolic pathways (map01100)
Microbial metabolism in diverse environments (map01120)

## Enzymes
sulfite dehydrogenase (cytochrome) (EC 1.8.2.1)

## Orthologs
sulfite dehydrogenase (cytochrome) subunit B (sorB, K00386)
sulfite dehydrogenase (cytochrome) subunit A (sorA, K05301)

## Cross-references
RHEA: 14284
